# S15 regulon

Organism: Proteus mirabilis HI4320
Source: RegPrecise 3
Regulator type: RNA regulatory element
Size: 1 genes in 1 operons
Method: comparative genomics reconstruction; positions are relative to the first gene's start codon

Regulated operons:
Operon rpsO
  Element: TGGATAGCTGAATTA... at -58 (score 102.8)
  rpsO (PMI3421): SSU ribosomal protein S15p (S13e)

Biological process: Ribosome biogenesis
Regulator family: RF00114
Regulog: S15 - Enterobacteriales
